Reaction: NADH + 3-oxo-cis,cis-5,8-tetradecadienoyl-CoA + H(+) = 3(S)-hydroxy-5Z,8Z-tetradecadienoyl-CoA + NAD(+)
Mass and charge balanced.
Compounds:
- NADH (MNXM10; chebi:57945), C21H27N7O14P2, charge -2, SMILES NC(=O)C1=CN([C@@H]2O[C@H](COP(=O)([O-])OP(=O)([O-])OC[C@H]3O[C@@H](N4C=NC5=C4N=CN=C5N)[C@H](O)[C@@H]3O)[C@@H](O)[C@H]2O)C=CC1
- 3-oxo-cis,cis-5,8-tetradecadienoyl-CoA (MNXM166234; biggM:CE2424), C35H52N7O18P3S, charge -4, SMILES CCCCC/C=C\C/C=C\CC(=O)CC(=O)SCCNC(=O)CCNC(=O)C(O)C(C)(C)COP(=O)([O-])OP(=O)([O-])OCC1OC(N2C=NC3=C2N=CN=C3N)C(O)C1OP(=O)([O-])[O-]
- H(+) (MNXM1; mnx:PROTON), H, charge 1, SMILES [H+]
- 3(S)-hydroxy-5Z,8Z-tetradecadienoyl-CoA (MNXM166068; biggM:CE2417), C35H54N7O18P3S, charge -4, SMILES CCCCC/C=C\C/C=C\CC(O)CC(=O)SCCNC(=O)OCNC(=O)C(O)C(C)(C)CCP(=O)([O-])OP(=O)([O-])OCC1O[C@H](N2C=NC3=C2N=CN=C3N)C(O)C1OP(=O)([O-])[O-]
- NAD(+) (MNXM8; chebi:57540), C21H26N7O14P2, charge -1, SMILES NC(=O)C1=CC=C[N+]([C@@H]2O[C@H](COP(=O)([O-])OP(=O)([O-])OC[C@H]3O[C@@H](N4C=NC5=C4N=CN=C5N)[C@H](O)[C@@H]3O)[C@@H](O)[C@H]2O)=C1

The same reaction in each source database:
- BiGG: H+ + Nicotinamide adenine dinucleotide - reduced + 3-oxo-cis,cis-5,8-tetradecadienoyl-CoA = Nicotinamide adenine dinucleotide + 3(S)-hydroxy-5Z,8Z-tetradecadienoyl-CoA

Names: RE1526; 3-Hydroxyacyl Coenzyme A Dehydrogenase

Source identifiers: BiGG RE1526C, BiGG RE1526M, BiGG RE1526X
MetaNetX MNXR103516
